EC 6.3.5.10: adenosylcobyric acid synthase (glutamine-hydrolyzing)

Reaction catalysed:
- adenosylcob(III)yrinate a,c-diamide + 4 L-glutamine + 4 ATP + 4 H2O = adenosylcob(III)yrate + 4 L-glutamate + 4 ADP + 4 phosphate + 4 H(+)
Other names: 5'-deoxy-5'-adenosylcobyrinic-acid-a,c-diamide:L-glutamine amido-ligase; Ado-cobyric acid synthase [glutamine hydrolyzing]; cobyric acid synthase
Comments:
- NH3 can act instead of glutamine.
- This enzyme catalyzes the four-step amidation sequence from cobyrinic acid a,c-diamide to cobyric acid via the formation of cobyrinic acid triamide, tetraamide and pentaamide intermediates.
Class: Ligases (EC 6.-.-.-) > Forming carbon-nitrogen bonds (EC 6.3.-.-) > Carbon--nitrogen ligases with glutamine as amido-N-donor (EC 6.3.5.-)
Rhea reactions: adenosylcob(III)yrinate a,c-diamide + 4 L-glutamine + 4 ATP + 4 H2O = adenosylcob(III)yrate + 4 L-glutamate + 4 ADP + 4 phosphate + 4 H(+) (RHEA:23256)
